TPP regulon
Thermosipho melanesiensis BI429, RegPrecise 3

Biological process: Thiamine biosynthesis
Effector: Thiamine pyrophosphate
Regulator family: RF00059
Regulog: TPP - Thermotogales
Regulator type: RNA regulatory element
Size: 6 genes in 3 operons
Method: comparative genomics reconstruction; positions are relative to the first gene's start codon

Regulated operons:
Operon thiC-TM0789-thiDN
  Element: GAAAACCCGAGGGGA... at -181 (score 77.9)
  thiC (Tmel_1592): Thiamin biosynthesis protein ThiC
  TM0789 (Tmel_1593): Xylose isomerase domain-containing protein
  thiDN (Tmel_1594): Phosphomethylpyrimidine kinase (EC 2.7.4.7) / Thiamin-phosphate synthase ThiN (EC 2.5.1.3)
Operon thi4
  Element: GAAAACCCGAGGGGA... at -174 (score 76.6)
  thi4 (Tmel_1590): Thiazole synthase Thi4
Operon thiB-thiP
  Element: AATTACCCAAGGGGA... at -143 (score 79.8)
  thiB (Tmel_1807): Thiamin ABC transporter, substrate-binding component
  thiP (Tmel_1808): Thiamin ABC transporter, transmembrane component
